Curated chemical-gene interactions, Comparative Toxicogenomics Database
Organism: Homo sapiens

The compound results in increased activity of protein:
- HSF1 (PMID 34170685)

Interactions in context:
- the compound inhibits the reaction [AZD5991 results in increased expression of MCL1 protein] (PMID 36346691)
- the compound inhibits the reaction [tapotoclax results in increased expression of MCL1 protein] (PMID 36346691)
- the compound inhibits the reaction [AZD5991 results in decreased expression of PMAIP1 protein] (PMID 36346691)
- the compound inhibits the reaction [tapotoclax results in decreased expression of PMAIP1 protein] (PMID 36346691)

Compound: degrasyn (MeSH C519751)
